Pathway: proteasomal Pup-dependent pathway
Organism: Bifidobacterium dentium (strain ATCC 27534 / DSM 20436 / JCM 1195 / Bd1)

Class: Protein degradation

Member: Pup--protein ligase, gene pafA (BDP_0755), UniProt D2Q9D0, EC 6.3.1.19
  ATP + [prokaryotic ubiquitin-like protein]-L-glutamate + [protein]-L-lysine = ADP + phosphate + N(6)-([prokaryotic ubiquitin-like protein]-gamma-L-glutamyl)-[protein]-L-lysine.
  Evidence for the pathway: by sequence model
Member: Prokaryotic ubiquitin-like protein Pup, gene pup (BDP_0754), UniProt D2Q9C9
  Function: Protein modifier that is covalently attached to lysine residues of substrate proteins, thereby targeting them for proteasomal degradation. The tagging system is termed pupylation.
  Evidence for the pathway: by sequence model
